PX-866
Homo sapiens, Comparative Toxicogenomics Database, MeSH C496788

PX-866 results in decreased phosphorylation of protein:
- AKT1 (PMID 28634229)
- BAD (PMID 20473884)
- MDM2 (PMID 27017931)

PX-866 results in decreased expression of mRNA:
- CCNE2, CDC6 (PMID 26660119)

Interactions in context:
- PX-866 inhibits the reaction [[Calcium co-treated with Ionomycin] results in increased phosphorylation of AKT1 protein] (PMID 28634229)
- PX-866 promotes the reaction [STO 609 results in decreased phosphorylation of AKT1 protein] (PMID 28634229)
- STO 609 promotes the reaction [PX-866 results in decreased phosphorylation of AKT1 protein] (PMID 28634229)
- [Raloxifene Hydrochloride co-treated with PX-866] results in decreased expression of AXIN2 mRNA (PMID 27017931)
- [PX-866 co-treated with BBR3610] results in decreased phosphorylation of BAD protein (PMID 20473884)
- [Raloxifene Hydrochloride co-treated with PX-866] results in increased expression of BHLHE40 mRNA (PMID 27017931)
- CAMKK2 protein affects the susceptibility to PX-866 (PMID 28634229)
- [Raloxifene Hydrochloride co-treated with PX-866] results in decreased expression of CCND1 mRNA (PMID 27017931)
- [Raloxifene Hydrochloride co-treated with PX-866] results in decreased expression of CCNE2 mRNA (PMID 26660119)
- [Raloxifene Hydrochloride co-treated with PX-866] results in decreased expression of CDC6 mRNA (PMID 26660119)
- [Raloxifene Hydrochloride co-treated with PX-866] results in increased expression of CDKN1A mRNA (PMID 27017931)
- [Raloxifene Hydrochloride co-treated with PX-866] results in decreased expression of E2F1 mRNA (PMID 26660119)
- [Raloxifene Hydrochloride co-treated with PX-866] results in decreased expression of HBEGF mRNA (PMID 27017931)
- [Raloxifene Hydrochloride co-treated with PX-866] results in decreased expression of IL11 mRNA (PMID 26660119)
- [Raloxifene Hydrochloride co-treated with PX-866] results in decreased expression of LIF mRNA (PMID 27017931)
- [Raloxifene Hydrochloride co-treated with PX-866] results in decreased phosphorylation of MDM2 protein (PMID 27017931)
- [Raloxifene Hydrochloride co-treated with PX-866] results in decreased phosphorylation of RB1 protein (PMID 26660119)
- [Raloxifene Hydrochloride co-treated with PX-866] results in decreased expression of TERT mRNA (PMID 27017931)

Effects on cell and tissue processes:
- [Raloxifene Hydrochloride co-treated with PX-866] results in decreased cellular metabolic process, in MCF-7 Cells (PMID 26660119)
